Ortholog: ornithine racemase
KEGG ortholog K21898
Symbol: orr
EC: 5.1.1.12

## Reactions catalysed
* L-Ornithine <=> D-Ornithine (R00672)

## Pathways
* D-Amino acid metabolism (map00470)
* Biosynthesis of various siderophores (map00975)
* Metabolic pathways (map01100)
* Biosynthesis of secondary metabolites (map01110)

## Modules
* Staphyloferrin A biosynthesis, L-ornithine => staphyloferrin A (M00876)

## Functional classification
* Enzymes > 5. Isomerases > 5.1  Racemases and epimerases > 5.1.1  Acting on amino acids and derivatives > 5.1.1.12  ornithine racemase

## Cross-references
* GO: 0050157

## References
* Chen HP et al. Purification and properties of ornithine racemase from Clostridium sticklandii. J Bacteriol 182:2052-4 (2000) doi:10.1128/JB.182.7.2052-2054.2000
* Cotton JL et al. Identification and characterization of the Staphylococcus aureus gene cluster coding for staphyloferrin A. Biochemistry 48:1025-35 (2009) doi:10.1021/bi801844c
